A lipid-related gene of Macaca mulatta (LIPID MAPS Proteome Database).

GO function: calcium ion binding (IEA)
GO component: integral component of membrane (IEA)
Domains: EGF-like calcium-binding, conserved site; EGF-like calcium-binding domain; EGF-like, conserved site; EGF-type aspartate/asparagine hydroxylation site; Epidermal growth factor-like domain; LDLR class B repeat; Low-density lipoprotein (LDL) receptor class A, conserved site; Low-density lipoprotein (LDL) receptor class A repeat; Six-bladed beta-propeller, TolB-like

Together, these records describe LRP8, low density lipoprotein receptor-related protein 8, apolipoprotein e receptor (Macaca mulatta).